Regulated entity: WDFY1
Type: protein
Organism: Homo sapiens
Identifier: Q8IWB7
Protein name: WD repeat and FYVE domain-containing protein 1

Curated causal relations that act on it:
- TFEB (Transcription factor EB) increases the expression of WDFY1 by transcriptional regulation (indirect).
  Evidence (PMID 30145926): Inhibition of DNM or dynein-mediated endocytic trafficking for up to 1 h resulted in translocation of TFEB-GFP to the nucleus in P8B11-HeLa cells (Figure 5(a-c) and a correlated increase in transcription of TFEB-target genes, including MAP1LC3/LC3, SQSTM1, MCOLN1, CTSB, CTSF, and TFEB